Text mining of the figure suggests these Homo sapiens genes: MLST8, DEPTOR, MTOR, RHEB, EIF4E, ULK1, ATG13, PTEN, SGK1
Text mining of the figure suggests these Mus musculus genes: Mlst8, Deptor, Mtor, Rheb, Eif4e, Ulk1, Atg13, Pten, Rictor, Sgk1

Caption: Overview of mTOR signaling pathway. mTOR exists in two complexes mTORC1 and mTORC2. Multiple factors, including glucose, amino acids and growth factors can induce mTORC1 activity through various signaling cascades. Activated mTORC1 promotes anabolic processes, e.g., protein synthesis through phosphorylating its downstream effectors, such as S6K and 4E-BP1 and inhibits catabolic process, such as autophagy. The regulation of mTORC2 activity is mainly through growth factors and PI3K signaling. The activated mTORC2 signaling regulates cell survival, proliferation and cytoskeletal re-organization through phosphorylating members of AGC family, including AKT (at Ser473), PKC and SGK1.
Paper: The regulation of skin homeostasis, repair and the pathogenesis of skin diseases by spatiotemporal activation of epidermal mTOR signaling. Juan Wang, et al. Front Cell Dev Biol. 2022;10:950973. PMC9355246, F2
Pathway figure: Regulation of skin homeostasis, repair and the pathogenesis of skin diseases by spatiotemporal activation of epidermal mTOR signaling
